Reaction catalysed:
- trans-aconitate + S-adenosyl-L-methionine = (E)-2-(methoxycarbonylmethyl)but-2-enedioate + S-adenosyl-L-homocysteine
Rhea reactions: trans-aconitate + S-adenosyl-L-methionine = (E)-2-(methoxycarbonylmethyl)but-2-enedioate + S-adenosyl-L-homocysteine (RHEA:22200)

Swiss-Prot proteins (2 in 2 organisms):
- Saccharomyces cerevisiae (strain ATCC 204508 / S288c) (Baker's yeast): TMT1 (P32643)
- Saccharomyces cerevisiae (strain YJM789) (Baker's yeast): TMT1 (A6ZRD1)

This is EC 2.1.1.145, trans-aconitate 3-methyltransferase.
Class: Transferases (EC 2.-.-.-) > Transferring one-carbon groups (EC 2.1.-.-) > Methyltransferases (EC 2.1.1.-)
Comments:
- Also catalyzes the formation of the methyl monoester of cis-aconitate, isocitrate and citrate, but more slowly.
- While the enzyme from Saccharomyces cerevisiae forms (E)-2-(methoxycarbonylmethyl)butenedioate as the product, that from Escherichia coli forms (E)-3-(methoxycarbonyl)-pent-2-enedioate and is therefore classified as a separate enzyme (cf. EC 2.1.1.144).
